MNXR193479: reaction in the MetaNetX namespace

Reaction: GDP + beta-D-Man-(1->3)-GlcNAc-PP-Und + H(+) = GDP-alpha-D-mannose + N-acetyl-alpha-D-glucosaminyl-di-trans,octa-cis-undecaprenyl diphosphate
Mass and charge balanced.
Compounds:
- GDP (MNXM1103285; chebi:58189), C10H12N5O11P2, charge -3, SMILES NC1=NC2=C(N=CN2[C@@H]2O[C@H](COP(=O)([O-])OP(=O)([O-])[O-])[C@@H](O)[C@H]2O)C(=O)N1
- beta-D-Man-(1->3)-GlcNAc-PP-Und (MNXM1132501; metacycM:CPD-23756), C69H113NO17P2, charge -2, SMILES CC(=O)N[C@H]1[C@@H](OP(=O)([O-])OP(=O)([O-])OC/C=C(/C)CC/C=C(/C)CC/C=C(/C)CC/C=C(/C)CC/C=C(/C)CC/C=C(/C)CC/C=C(/C)CC/C=C(/C)CC/C=C(\C)CC/C=C(\C)CCC=C(C)C)O[C@H](CO)[C@@H](O)[C@@H]1O[C@@H]1O[C@H](CO)[C@@H](O)[C@H](O)[C@@H]1O
- H(+) (MNXM1; mnx:PROTON), H, charge 1, SMILES [H+]
- GDP-alpha-D-mannose (MNXM1104188; chebi:57527), C16H23N5O16P2, charge -2, SMILES NC1=NC2=C(N=CN2[C@@H]2O[C@H](COP(=O)([O-])OP(=O)([O-])O[C@H]3O[C@H](CO)[C@@H](O)[C@H](O)[C@@H]3O)[C@@H](O)[C@H]2O)C(=O)N1
- N-acetyl-alpha-D-glucosaminyl-di-trans,octa-cis-undecaprenyl diphosphate (MNXM1363754; chebi:62959), C63H103NO12P2, charge -2, SMILES CC(=O)N[C@H]1[C@@H](OP(=O)([O-])OP(=O)([O-])OC/C=C(/C)CC/C=C(/C)CC/C=C(/C)CC/C=C(/C)CC/C=C(/C)CC/C=C(/C)CC/C=C(/C)CC/C=C(/C)CC/C=C(\C)CC/C=C(\C)CCC=C(C)C)O[C@H](CO)[C@@H](O)[C@@H]1O
EC numbers: 2.4.1

The same reaction in each source database:
- MetaCyc RXN-21868: GDP-alpha-D-mannose + alpha-D-GlcNAc-PP-Und => beta-D-Man-(1->3)-GlcNAc-PP-Und + GDP + H+
